Schematic illustration of the natural compound–induced protective effects against CVD damage through AMPK/SIRT1/PGC‐1A signaling pathway
The Cardiovascular Protective Function of Natural Compounds Through AMPK/SIRT1/PGC‐1α Signaling Pathway. Sohrab Rahmani, et al. Food Sci Nutr. 2024 Dec;12(12). PMC11666815, F1

A schematic illustration of the natural compound–induced protective effects against CVD damage through AMPK/SIRT1/PGC‐1α signaling pathway. ↑ and → present the promote/activate, ⊥ and ↓ present the inhibitory/suppressive effects. AMPK, adenosine monophosphate–activated protein kinase; Drp1, dynamin‐related protein 1; HO‐1, heme oxygenase 1; MFN1, mitofusin‐1; MFN2, mitofusin‐2; NLRP3, nucleotide‐binding domain and leucine‐rich repeat pyrin domain containing 3; NRF‐2, NRF‐2 nuclear respiratory factor 1; PGC1α, peroxisome proliferator–activated receptor gamma coactivator 1‐alpha; TFAM, mitochondrial transcription factor A

Automatic matches of the figure's words to Homo sapiens gene names (unchecked): NLRP3, TFAM, NRF1
